Phase 3 - rapid repolarisation

Organism: Homo sapiens
Source: Reactome R-HSA-5576890; GO: cardiac conduction (GO:0061337)

Parent pathway: Cardiac conduction

In phase 3 (the "rapid repolarisation" phase), the L-type Ca2+ channels close, while the slow delayed rectifier (IKs) K+ channels remain open as more K+ leak channels open. This ensures a net outward positive current, corresponding to negative change in membrane potential, thus allowing more types of K+ channels to open. These are primarily the rapid delayed rectifier K+ channels (IKr) and the inwardly rectifying K+ current, IK1 (Kir). This net outward, positive current (equal to loss of positive charge from the cell) causes the cell to repolarize. The primary delayed rectifier K+ currents (IKs and IKr) are generated by K+ efflux mediated by potassium voltage-gated channel subfamily KQT member 1 (KCNQ1 aka Kv7.1) and potassium voltage-gated channel subfamily H member 2 (KCNH2 aka HERG) channels respectively (Park & Fishman 2011, Grant 2009). Specific to the atria, an ultra-rapidly activating delayed rectifier outward K+ current (IKur) generated primarily by potassium voltage-gated channel subfamily A member 5 (KCNA5) helps to repolarize atrial cells (Wang et al. 1993, Feng et al. 1997).
References, PMID: 21357845, 19808464, 8330373, 9118489

Steps (the source gives no order; links and order are inferred where one step's product is used by another):

Step 1. Class III antiarrhythmics bind KCNH2 in KCNH2:KCNE
In Phase III (the rapid repolarization phase) of the cardiac action potential, two potassium currents, IKs and IKr, provide the principal repolarizing currents in cardiac myocytes for the termination of action potentials. Antiarrhythmic drugs are a class of cardiovascular drugs that affect the cardiac action potential to suppress abnormal rhythms of the heart (cardiac arrhythmias) such as atrial fibrillation, atrial flutter, ventricular tachycardia and ventricular fibrillation (Thomas et al. 2006, Hassan et al. 2013). In the Vaughan Williams classification of cardiovascular drugs ((Williams 1975), class III agents interfere with potassium (K+) channels, predominantly blocking them and thereby prolonging repolarization. Class III agents do not affect the sodium channel therefore conduction velocity is not decreased. Prolongation of the action potential duration and refractory period, together with a normal conduction velocity, prevents re-entrant arrhythmias.
Class III agents that affect the IKr current bind to and block potassium voltage-gated channel subfamily H member1 (KCNH2, aka ether-a-go-go-related protein 1, HERG, Kv11.1). These agents include dofetilide, ibutilide and E-4031. Dofetilide is used for the maintenance of sinus rhythm in individuals prone to the occurrence of atrial fibrillation and flutter arrhythmias (Gomez-Varela et al. 2006). Like other antiarrhythmic agents in its class, torsades de pointes (a specific type of abnormal heart rhythm that can lead to sudden cardiac death) may be induced as a consequence of therapy (Roukoz & Saliba 2007). Ibutilide is indicated for cardioconversion of atrial fibrillation and atrial flutter to normal sinus rhythm (Perry et al. 2004, Doggrell & Hancox 2005). E-4031 is an experimental class III antiarrhythmic drug that blocks KCNH2 K+ channels, thereby mediating the IKr current, which repolarizes myocardial cells (Katritsis et al. 1997).
Inputs: KCNH2:KCNE [plasma membrane] + Class III antiarrhythmics [extracellular region]
Outputs: Class III antiarrhythmics:KCNH2:KCNE [plasma membrane]
Where:
  KCNH2:KCNE = complex of KCNEs, KCNH2
  KCNEs = any of KCNE1, KCNE2, KCNE1L (KCNE5), KCNE3, KCNE4
  Class III antiarrhythmics = any of E-4031, dofetilide, ibutilide
  E-4031 = E4031 [Guide to Pharmacology:2605]
  dofetilide = dofetilide [Guide to Pharmacology:2604]
  ibutilide = ibutilide [Guide to Pharmacology:7200]
  Class III antiarrhythmics:KCNH2:KCNE = complex of KCNH2:KCNE, Class III antiarrhythmics
References, PMID: 9127398, 16949586, 28496859, 15266014, 16787254, 15926871, 17187453
Next: step 2

Step 2. KCNH2:KCNE transport K+ from cytosol to extracellular region
Two potassium currents, IKs and IKr, provide the principal repolarising currents in cardiac myocytes for the termination of action potentials. The potassium voltage-gated channel subfamily H member 2 (KCNH2 aka HERG) is the pore-forming alpha subunit of a stable complex with a regulating beta subunit of the potassium voltage-gated channel subfamily E family (KCNE). This stable complex creates the Kr current by the efflux of K+ (Macdonald et al. 1997, Abbott et al. 1999).
Inputs: K+ [cytosol]
Outputs: K+ [extracellular region]
Catalyst: KCNH2:KCNE [plasma membrane], delayed rectifier potassium channel activity
Inhibitors (-): Class III antiarrhythmics:KCNH2:KCNE [plasma membrane]
References, PMID: 10219239, 9230439

Step 3. AKAP9:KCNQ1 tetramer:KCNE dimer transports K+ from cytosol to extracellular region
Two potassium currents, IKs and IKr, provide the principal repolarising currents in cardiac myocytes for the termination of action potentials. Potassium voltage-gated channel subfamily KQT member 1 (KCNQ1 aka Kv7.1) is the pore-forming alpha subunit of a complex also containing an ancillary protein from potassium voltage-gated channel subfamily E members (KCNE) that assemble as a beta subunit. The stoichiometry is believed to be 4 KCNQ1 subunits to 2 KCNE subunits (Plant et al. 2014). A-kinase anchor protein 9 (AKAP9) is an essential anchoring protein that binds to KCNQ1. Defects in KCNQ1 that disrupt this binding can result in type 1 long-QT syndrome (LQT1), a hereditary, potentially lethal arrhythmia syndrome (Chen et al. 2007). The AKAP9:KCNQ1:KCNE complex creates the slowly activating delayed rectifier cardiac potassium current IKs by the efflux of K+ from cardiac cells (Schroeder et al. 2000).
Inputs: K+ [cytosol]
Outputs: K+ [extracellular region]
Catalyst: AKAP9:KCNQ1 tetramer:KCNE dimer [plasma membrane], delayed rectifier potassium channel activity
Where:
  AKAP9:KCNQ1 tetramer:KCNE dimer = complex of AKAP9, 2 KCNEs, 4 KCNQ1
References, PMID: 24591645, 18093912, 10646604

Step 4. Class III (KCNA5) antiarrhythmics bind KCNA5 tetramers
The potassium voltage-gated channel subfamily A member 5 (KCNA5, Kv1.5) mediates the ultra-rapidly activating delayed rectifier outward K+ current (IKur) in cardiac tissue, specifically the atria. This current plays a central role in atrial cell repolarization. Modulators of the atrial-selective IKur current (via blockade of KCNA5) could prove to be novel therapeutic approaches to treat atrial fibrillation (AF) since KCNA5 channels do not conduct IKur currents in ventricles (Tamcun et al. 19991). Class III antiarrhythmics that block KCNA5 include amiodarone and dronedarone. Amiodarone is an antiarrhythmic drug used to treat various tachycardias, as well as ventricular (VF) and atrial fibrillation (AF) (Kowey et al. 1995). It has electrophysiological properties of all the antiarrhythmic classes (Kodama et al. 1997). Dronedarone is primarily a class III anti-arrhythmic agent but it has electrophysiological properties of all antiarrhythmic classes. Using whole-cell patch-clamp techniques applied to human atrial myocytes, dronedarone inhibited transmembrane potassium currents: ultrarapid-delayed rectifier (IKur), delayed rectifier (IKs and IKr), transient outward (Ito), and inward rectifier (IK1) (Wegener et al. 2006, Salem et al. 2010).
Inputs: KCNA5 tetramer [plasma membrane] + Class III (KCNA5) antiarrhythmics [extracellular region]
Outputs: KCNA5 tetramer:Class III (KCNA5) antiarrhythmics [plasma membrane]
Where:
  KCNA5 tetramer = complex of 4 KCNA5
  Class III (KCNA5) antiarrhythmics = any of amiodarone, dronedarone
  amiodarone = amiodarone [Guide to Pharmacology:2566]
  dronedarone = dronedarone [Guide to Pharmacology:7465]
  KCNA5 tetramer:Class III (KCNA5) antiarrhythmics = complex of KCNA5 tetramer, Class III (KCNA5) antiarrhythmics
References, PMID: 16939434, 7586312, 9302343, 27147833, 2001794

Genes (9): AKAP9, KCNA5, KCNE1, KCNE2, KCNE3, KCNE4, KCNE5, KCNH2, KCNQ1